Regulon: ArgR regulon
Organism: Photorhabdus luminescens subsp. laumondii TTO1
Source: RegPrecise 3
Regulator type: Transcription factor
Regulation mode: repressor
Size: 17 genes in 9 operons
Method: comparative genomics reconstruction; positions are relative to the first gene's start codon
Biological process: Arginine biosynthesis; Arginine degradation
Effector: Arginine
Regulator family: ArgR
Regulator locus tag: plu4548
Regulog: ArgR - Enterobacteriales

Regulated operons:
Operon artP-artI-artQ-artM
  Sites: ATAGAATAAATAAGCTTT at -169 (score 4.2); ATTGCATAATTATACTAA at -63 (score 4.8); AAAGCATGAGTATTCAAT at -5 (score 4.2)
  artP (plu1588): arginine ABC transporter, ATP-binding protein
  artI (plu1587): arginine ABC transporter, substrate-binding protein
  artQ (plu1586): arginine ABC transporter, permease protein
  artM (plu1585): arginine ABC transporter, permease protein
Operon argF
  Sites: ATTGCATTTTTATAGATA at -63 (score 4.5); ATTGAATTTAAATGCAAA at -42 (score 5.4)
  argF (plu4490): ornithine carbamoyltransferase
Operon argR
  Sites: ATTGGCTATAAAATCATT at -84 (score 3.9); ATTGCATAAAAATTCATT at -63 (score 5.4)
  argR (plu4548): arginine repressor
Operon gltB-gltD
  Sites: CATGAATAAATAATCAAA at -562 (score 4.5); ATTGACAAAATAAGCATA at -541 (score 3.9)
  gltB (plu4009): glutamate synthase, large subunit
  gltD (plu4010): glutamate synthase, small subunit
Operon carA-carB
  Site: TCTGAATTAATATGCACT at -49 (score 5.1)
  carA (plu0603): carbamoyl-phosphate synthase small subunit
  carB (plu0604): carbamoyl-phosphate synthase large subunit
Operon argC-argB-argG-argH
  Sites: TATCAATATTCATGCATT at -77 (score 4.2); TTTGAATAAAAATACATT at -56 (score 5.2)
  argC (plu4744): N-acetyl-gamma-glutamyl-phosphate reductase
  argB (plu4743): acetylglutamate kinase
  argG (plu4742): argininosuccinate synthase
  argH (plu4741): hypothetical protein
Operon argA
  Sites: AAGGAATAAAAAAGCATA at -51 (score 4.1); TACGAATAAAAATTCAAT at -30 (score 5)
  argA (plu0644): N-alpha-acetylglutamate synthase
Operon argE
  Sites: AATGTATTTTTATTCAAA at -64 (score 5.2); AATGCATGAATATTGATA at -43 (score 4.2)
  argE (plu4745): acetylornithine deacetylase
Operon argD
  Site: TTTGATTTTTTATGCATA at -74 (score 4.8)
  argD (plu0394): acetylornithine/succinyldiaminopimelate aminotransferase
